# Familial cold urticaria
Organism: Homo sapiens
Source: DisGeNet, disease

Members (4):
- MME, NLRC4, NLRP3, PLCG2